An enzyme

## Reaction
  2,5-dioxopentanoate + NADP+ + H2O = 2-oxoglutarate + NADPH + 2 H+

## Reactions in KEGG
  2,5-Dioxopentanoate + NADP+ + H2O <=> 2-Oxoglutarate + NADPH + H+ (R00264)

## Substrates
  2,5-dioxopentanoate; NADP+; H2O

## Products
  2-oxoglutarate; NADPH; H+

## Pathways
  Pentose and glucuronate interconversions (map00040)
  Ascorbate and aldarate metabolism (map00053)
  D-Amino acid metabolism (map00470)
  Metabolic pathways (map01100)

This enzyme is 2,5-dioxovalerate dehydrogenase.
EC 1.2.1.26
Class: Oxidoreductases > Acting on the aldehyde or oxo group of donors > With NAD+ or NADP+ as acceptor
Systematic name: 2,5-dioxopentanoate:NADP+ 5-oxidoreductase
Also called: 2-oxoglutarate semialdehyde dehydrogenase; alpha-ketoglutaric semialdehyde dehydrogenase

## Orthologs
  2,5-dioxopentanoate dehydrogenase (aldH, K13877)
  2,5-dioxopentanoate dehydrogenase (dopDH, K19588)

## History
  EC 1.2.1.26 created 1972

## References
  Adams E and Rosso G. Alpha-ketoglutaric semialdehyde dehydrogenase of Pseudomonas. Properties of the purified enzyme induced by hydroxyproline and of the glucarate-induced and constitutive enzymes. J Biol Chem 242:1802-14 (1967) PMID:6024771
